A redox-balanced model for CO metabolism in T
Energy conservation by a hydrogenase-dependent chemiosmotic mechanism in an ancient metabolic pathway. Marie Charlotte Schoelmerich, et al. Proc Natl Acad Sci U S A. 2019 Mar 26;116(13):6329-6334. PMC6442639, F4

A redox-balanced model for CO metabolism in T. kivui. The Ech complex (green) is constituted of either one or both Ech1 and Ech2. It catalyzes Fd2− oxidation and H2 evolution coupled to the transport of H+ and Na+. The F1FO ATP synthase (yellow) has an assumed H+/ATP stoichiometry of 12/3. The electron bifurcating hydrogenase and hydrogen-dependent CO2 reductase are depicted in blue. Numbers are rounded.
